A biosynthetic gene cluster
Organism: Aspergillus sp. CLMG-2019a (NCBI taxon 209559)
Biosynthetic class: NRPS, Type I; PKS
Locus: MK425157.1
Annotation: completeness unknown, quality questionable, entry retired (Duplicate of BGC0001857).

Genes, in cluster order
- QBE85641.1 (490 aa, - strand): BuaB. predicted role: biosynthetic, additional
- QBE85642.1 (357 aa, + strand): BuaC. predicted role: biosynthetic, additional; domain order PKS_ER
- QBE85643.1 (539 aa, + strand): BuaD. predicted role: biosynthetic, additional; domains p450
- QBE85644.1 (371 aa, - strand): hypothetical protein
- QBE85645.1 (319 aa, - strand): BuaE. predicted role: biosynthetic, additional; domains 2OG-FeII_Oxy
- QBE85646.1 (412 aa, + strand): BuaF
- QBE85647.1 (503 aa, + strand): BuaG. predicted role: biosynthetic, additional; domains p450
- QBE85648.1 (179 aa, - strand): hypothetical protein
- QBE85649.1 (3987 aa, + strand): BuaA. predicted role: biosynthetic; domain order PKS_KS(Iterative-KS) - PKS_AT - PKS_DH - cMT - PKS_KR - PP-binding - Condensation_LCL - AMP-binding - PP-binding - TD

Assembly line
Module Unk01 on QBE85649.1 (NRPS type1): adenylation selecting proline [Sequence-based prediction; Mass spectrometry]

References: PMID 30735051

This cluster makes burnettramic acid (MIBiG BGC0001978).

Compounds
- burnettramic acid

See also: BGC0001857